Pathway figure: QS maybe involved in communication between intestinal bacteria and host cells under physiological or pathological conditions
Paper: Bacterial Quorum-Sensing Systems and Their Role in Intestinal Bacteria-Host Crosstalk. Liang Wu, et al. Front Microbiol. 2021;12:611413. PMC7876071, F3

Caption: QS maybe involved in communication between intestinal bacteria and host cells under physiological or pathological conditions. In the physiological state, several QS signal molecules are implicated in the crosstalk between host cell and parasitic bacteria. AI-2 activates the NF-κB signaling pathway in IEC cells to upregulate the level of cytokine IL-8. AI-2 promotes TNFSF9 gene expression in macrophages. 3-oxo-C12:2 (AHLs) decreases IL-8 secretion in IL-1β-stimulated IECs. Indole enhances the epithelial barrier function via activating pregnane X receptor (PXR) and aryl hydrocarbon receptor (AHR). Meanwhile, IECs produce AI-2 mimic signals that can be recognized by AI-2 receptor, and regulate QS related genes expression in bacteria. Under pathological states, for example, Clostridium difficile infection, indole-producing bacteria sense QS signals and create a unique environment with high levels of indole, which inhibits common intestinal bacteria recovery and benefits C. difficile self-survival. “lactic acid bacteria” (LAB) such as Bifidobacterium can inhibit enterohemorrhagic Escherichia coli (EHEC) virulence by AI-2 signals. Ruminococcus. obeum restricts Vibrio cholerae colonization through AI-2 signals.
